A compound

Properties
  Formula: C9H10O3
  Exact mass: 166.0630
  Mol weight: 166.17

Reactions
  Atropine + H2O <=> Tropine + this compound (R03563, EC 3.1.1.10)
  this compound + Tropine <=> L-Hyoscyamine + H2O (R03564)
  L-Phenylalanine <=> this compound (R06744)

Pathways
  Tropane, piperidine and pyridine alkaloid biosynthesis (map00960)
  Biosynthesis of alkaloids derived from ornithine, lysine and nicotinic acid (map01064)
  Biosynthesis of secondary metabolites (map01110)

The compound described above: Tropate
KEGG compound C01456
Also called: Tropic acid; alpha-(Hydroxymethyl)phenylacetic acid

Cross-references
  CAS: 529-64-6 552-63-6
  PubChem: 4633
  ChEBI: 17000 30765
  KNApSAcK: C00035885
  J-GLOBAL: J237.326B J6.688E
